Pathway figure: Fatty Acid Oxidation and Its Regulation on Dendritic Cell-Mediated Immune Responses in Allergies: An Immunometabolism Perspective
Paper: Effects of Fatty Acid Oxidation and Its Regulation on Dendritic Cell-Mediated Immune Responses in Allergies: An Immunometabolism Perspective. Shanfeng Sun, et al. J Immunol Res. 2021;2021:7483865. PMC8376428, F2

Caption: Metabolism of different types of DCs during different metabolic states. (a) Resting and activated. (b) Immune tolerance vs. immunogenic. OXPHOS: oxidative phosphorylation; FAO: fatty acid oxidation; TCA: tricarboxylic acid cycle; PPP: pentose phosphate pathway.
